Schematic representation of the cytosolic oxidative pentose-phosphate pathway, adapted from
Overcompensation in Response to Herbivory in Arabidopsis thaliana: The Role of Glucose-6-Phosphate Dehydrogenase and the Oxidative Pentose-Phosphate Pathway. Madhura H. Siddappaji, et al. Genetics. 2013 Oct;195(2):589-598. PMC3781983, Figure 4

Schematic representation of the cytosolic oxidative pentose-phosphate pathway, adapted from . G6P (glucose-6-phosphate) is oxidized by G6PDH to yield 6-phospho-gluconate (6PG) and in the process reduces NADP to NADPH and functions in reducing oxidative damage, eventually leading to the production of ribulose-5-phosphate (R5P) and erythrose-4-phosphate (E4P), which are used for nucleotide synthesis (essential in the synthesis of aromatic amino acids) and defensive chemistry (such as glucosinolates) via the shikimate pathway, respectively.
